EC 6.1.1.9: valine-tRNA ligase (BRENDA) (part 3 of 3)
Reaction: ATP + L-valine + tRNAVal = AMP + diphosphate + L-valyl-tRNAVal

Protein in Caenorhabditis elegans: glp-4 (Q9U1Q4) [Rastogi 2015]
Natural substrates and products in Caenorhabditis elegans: ATP + L-valine + tRNAVal -> AMP + diphosphate + L-valyl-tRNAVal [Rastogi 2015]
Cofactors in Caenorhabditis elegans: ATP [Rastogi 2015]
Metals and ions in Caenorhabditis elegans: Mg2+ (required) [Rastogi 2015]
Function in Caenorhabditis elegans: evolution (glp-4 VARS-2 is a cytoplasmic class I valyl aminoacyl tRNA synthetase) [Rastogi 2015]; structure homology modeling using the valine tRNA-synthetase (valRS) from Thermus thermophilius, PDB ID 1IVS, as a template, also with bound valyl-adenylate substrate [Rastogi 2015]; physiological function (glp-4 VARS-2 is a cytoplasmic class I valyl aminoacyl tRNA synthetase that catalyzes the transfer of valine to its cognate tRNA for protein synthesis) [Rastogi 2015]
Source tissue in Caenorhabditis elegans: in situ hybridization demonstrates expression of gene glp-4, VARS-2, in the germline and soma, overview. Very strong germline expression is observed in the two U-shaped gonad arms [Rastogi 2015]
Variants in Caenorhabditis elegans: G296D (naturally occuring mutation bn2, the mutant glp-4(bn2ts) shows partial loss of function. Aspartate 296 in the editing pocket induces inappropriate deacylation of correctly charged Val-tRNAval. Intragenic suppressor mutations are predicted to displace aspartate 296 so that it is less able to catalyze inappropriate deacylation. Thus glp-4(bn2ts) likely causes reduced protein translation due to decreased levels of Val-tRNAval. glp-4(bn2ts) mutants are widely used to generate germline deficient mutants for organismal studies, under the assumption that the soma is unaffected. As reduced translation has also been demonstrated to alter organismal properties, it is unclear whether changes in aging, stress resistance etc. observed in glp-4(bn2ts) mutants are the result of germline deficiency or reduced translation. The G296D mutation lies just inside a region of the valyl-tRNA synthetase called the CP1 domain) [Rastogi 2015]; a knockout mutation causes early larval lethality [Rastogi 2015]
Subunits in Caenorhabditis elegans: glp-4 VARS-2 has two tRNA recognition domains (1 and 2), a split class 1 Rossmann-fold, which functions in catalyzing the synthesis of aminoacyl-adenylate and aminoacyl-tRNAval, an editing domain, and the connective polypeptide (CP1) domain, which also functions in post-transfer editing. Structural analysis of glp-4 VARS-2, homology modeling, overview [Rastogi 2015]
Cloning in Caenorhabditis elegans: gene glp-4, DNA and amino acid sequence determination and analysis, sequence comparisons, recombinant expression of wild-type and mutant ValRS enzymes in Escherichia coli strain Rosetta (DE3) [Rastogi 2015]
Names used in Caenorhabditis elegans: glp-4 [Rastogi 2015]; valyl aminoacyl tRNA synthetase [Rastogi 2015]; VARS-2 [Rastogi 2015]

Protein in Tetrahymena pyriformis: studied in [Suyama 1978]
Substrates and products in Tetrahymena pyriformis: ATP + L-valine + tRNAVal -> AMP + diphosphate + L-valyl-tRNAVal [Suyama 1978]
Metals and ions in Tetrahymena pyriformis: Mg2+ (optimal concentration: 4.4 mM) [Suyama 1978]
KM in Tetrahymena pyriformis: 0.001 mM for valine [Suyama 1978]; 2.5 mM for ATP [Suyama 1978]
Localisation in Tetrahymena pyriformis: cytoplasm [Suyama 1978]; mitochondrion [Suyama 1978]
Temperature optimum in Tetrahymena pyriformis: 27.5 °C (aminoacylation) [Suyama 1978]
Storage in Tetrahymena pyriformis: -20°C, without addition of tRNA about 80% loss of activity during 1 week [Suyama 1978]

Protein in Schizosaccharomyces pombe: vas1 (O14160), vas2 (O75005) (vas1 (O14160): isoform VAS1; vas2 (O75005): isoform VAS2) [Chiu 2010]
Function in Schizosaccharomyces pombe: physiological function (gene is active and essential for the survival of the yeast) [Chiu 2010]
Localisation in Schizosaccharomyces pombe: cytosol (Schizosaccharomyces pombe contains two distinct nuclear ValRS genes, one encoding the mitochondrial form and the other its cytosolic counterpart. The cytosolic form closely resembles other yeast ValRS sequences. Gene is active and essential for the survival of the yeast) [Chiu 2010]; mitochondrion (Schizosaccharomyces pombe contains two distinct nuclear ValRS genes, one encoding the mitochondrial form and the other its cytosolic counterpart. The mitochondrial form exhibits significant divergence from other yeast ValRS sequences. Gene is active and essential for the survival of the yeast. The mitochondrial form lacks the characteristic appended domain) [Chiu 2010]
Names used in Schizosaccharomyces pombe: ValRS1 [Chiu 2010]; ValRS2 [Chiu 2010]; Vas1 [Chiu 2010]; Vas2 [Chiu 2010]

Protein in Arabidopsis thaliana: TWN2 (P93736) (cytoplasmic valRS) [Massey 2006]
Natural substrates and products in Arabidopsis thaliana: functional and evolutionary aspects of basic faced alpha helices, structural elements of aminoacyl-tRNA synthetases, overview [Massey 2006]
Localisation in Arabidopsis thaliana: cytoplasm [Massey 2006]; mitochondrion [Massey 2006]
Subunits in Arabidopsis thaliana: the enzyme possesses N terminal alpha-helices with basic residues distributed asymmetrically, on a single face of the helix, termed basic faced alpha helices, BFAHs, which are unique to the aminoacyl-tRNA synthetases, structural analysis, determination of distribution of basic residues within protein secondary structure by Fourier analysis, functional and evolutionary aspects of these structural features, overview [Massey 2006]
Names used in Arabidopsis thaliana: ValRS [Massey 2006]; Valyl-tRNA synthetase [Massey 2006]

Protein in Oryza sativa: Os03g0694900 (Q851K9) (putative valyl tRNA synthetase, ValRSI) [Massey 2006]
Natural substrates and products in Oryza sativa: functional and evolutionary aspects of basic faced alpha helices, structural elements of aminoacyl-tRNA synthetases, overview [Massey 2006]
Localisation in Oryza sativa: cytoplasm [Massey 2006]; mitochondrion [Massey 2006]
Subunits in Oryza sativa: the enzyme possesses N terminal alpha-helices with basic residues distributed asymmetrically, on a single face of the helix, termed basic faced alpha helices, BFAHs, which are unique to the aminoacyl-tRNA synthetases, structural analysis, determination of distribution of basic residues within protein secondary structure by Fourier analysis, functional and evolutionary aspects of these structural features, overview [Massey 2006]
Names used in Oryza sativa: ValRS [Massey 2006]; Valyl-tRNA synthetase [Massey 2006]

Protein in Neurospora crassa: studied in [Duarte 2012]
Natural substrates and products in Neurospora crassa: ATP + L-valine + tRNAVal -> AMP + diphosphate + L-valyl-tRNAVal [Duarte 2012]
Cofactors in Neurospora crassa: ATP [Duarte 2012]
Localisation in Neurospora crassa: mitochondrion [Duarte 2012]
Variants in Neurospora crassa: D750G (the mutation is associated with a temperature-sensitive phenotype. Although depicting slower growth at 26°C, the mutant strain is unable to grow at 37°C) [Duarte 2012]
Names used in Neurospora crassa: Valyl-tRNA synthetase [Duarte 2012]; VARS [Duarte 2012]

Protein in Triticum aestivum: studied in [Dreher 1992]
Substrates and products in Triticum aestivum: ATP + L-valine + tRNAVal -> AMP + diphosphate + L-valyl-tRNAVal [Dreher 1992]; substitutions in the anticodon loop of turnip yellow mosaic virus RNA diminish the viral RNA's ability to be valylated by wheat germ ValRS [Dreher 1992]; valine-dependent ATP-diphosphate exchange: valine + ATP + enzyme /Val-AMP-enzyme + diphosphate [Dreher 1992]
KM in Triticum aestivum: Km of anticodon loop mutants of turnip yellow mosaic virus RNA [Dreher 1992]
Source tissue in Triticum aestivum: germ [Dreher 1992]

Protein in Lupinus luteus: studied in [Jakubowski 1982]
Substrates and products in Lupinus luteus: ATP + L-valine + tRNAVal -> AMP + diphosphate + L-valyl-tRNAVal [Jakubowski 1982]; valine-dependent ATP-diphosphate exchange: valine + ATP + enzyme /Val-AMP-enzyme + diphosphate [Jakubowski 1982]
Inhibitors (-) in Lupinus luteus: S-adenosylhomocysteine (competitive with respect to ATP and valine in the ATP-diphosphate exchange reaction, noncompetitive with respect to ATP and valine and uncompetitive with respect ro tRNA in the tRNA aminoacylation) [Jakubowski 1982]
Source tissue in Lupinus luteus: seed [Jakubowski 1982]

Protein in Takifugu rubripes: vars1 (P49696) [Massey 2006]
Natural substrates and products in Takifugu rubripes: functional and evolutionary aspects of basic faced alpha helices, structural elements of aminoacyl-tRNA synthetases, overview [Massey 2006]
Subunits in Takifugu rubripes: the enzyme possesses N terminal alpha-helices with basic residues distributed asymmetrically, on a single face of the helix, termed basic faced alpha helices, BFAHs, which are unique to the aminoacyl-tRNA synthetases, structural analysis, determination of distribution of basic residues within protein secondary structure by Fourier analysis, functional and evolutionary aspects of these structural features, overview [Massey 2006]
Names used in Takifugu rubripes: ValRS [Massey 2006]; Valyl-tRNA synthetase [Massey 2006]

Protein in Anabaena sp. PCC 7120: studied in [Olmedo-Verd 2011]
Natural substrates and products in Anabaena sp. PCC 7120: ATP + L-valine + tRNAVal -> AMP + diphosphate + L-valyl-tRNAVal [Olmedo-Verd 2011]
Substrates and products in Anabaena sp. PCC 7120: ATP + L-valine + tRNAVal(GAC) -> AMP + diphosphate + L-valyl-tRNAVal(GAC) [Olmedo-Verd 2011]; ATP + L-valine + tRNAVal(UAC) -> AMP + diphosphate + L-valyl-tRNAVal(UAC) [Olmedo-Verd 2011]; ATP + L-valine + tRNAVal(UAC-2) -> AMP + diphosphate + L-valyl-tRNAVal(UAC-2) [Olmedo-Verd 2011]

Protein in Saccharomyces cerevisiae alphaS288C: studied in [Bhanot 1974]
Substrates and products in Saccharomyces cerevisiae alphaS288C: ATP + L-valine + tRNAVal -> AMP + diphosphate + L-valyl-tRNAVal [Bhanot 1974]

Protein in Thermus thermophilus HB8 / ATCC 27634 / DSM 579: HB8 [Kohda 1984]
Substrates and products in Thermus thermophilus HB8 / ATCC 27634 / DSM 579: ATP + L-valine + tRNAVal -> AMP + diphosphate + L-valyl-tRNAVal [Kohda 1984]

Protein in Saccharomyces cerevisiae D273: studied in [Bee 1989b]
Substrates and products in Saccharomyces cerevisiae D273: ATP + L-valine + tRNAVal -> AMP + diphosphate + L-valyl-tRNAVal [Bee 1989b]

Protein in Escherichia coli MRE 600: MRE600 [Paradies 1974]
Substrates and products in Escherichia coli MRE 600: ATP + L-valine + tRNAVal -> AMP + diphosphate + L-valyl-tRNAVal [Paradies 1974]

Protein in Geobacillus stearothermophilus NCA 1503: NCA 1503 [Kakitani 1986]
Substrates and products in Geobacillus stearothermophilus NCA 1503: ATP + L-valine + tRNAVal -> AMP + diphosphate + L-valyl-tRNAVal [Kakitani 1986]

Protein in Haloferax volcanii WFD11: studied in [Ramesh 2001]

References:
[Bhanot 1974] Bhanot, O.S.; Kucan, Z.; Aoyagi, S.; Lee, F.C.; Chambers, R.W. Purification of tyrosine:tRNA ligase, valine:tRNA ligase, alanine:tRNA ligase, and isoleucine:tRNA ligase from Saccharomyces cerevisiae alphaS288C (1974), Methods Enzymol., 29E, 547-576.
[Kohda 1984] Kohda, D.; Yokoyama, S; Miyazawa, T. Thermostable valyl-tRNA, isoleucyl-tRNA and methionyl-tRNA synthetases from an extreme thermophile Thermus thermophilus HB8. Protein structure and Zn2+ binding (1984), FEBS Lett., 174, 20-23.
[Dreher 1992] Dreher, T.W.; Tsai, C.H.; Florentz, C.; Giege, R. Specific valylation of turnip yellow mosaic virus RNA by wheat germ valyl-tRNA synthetase determined by three anticodon loop nucleotides (1992), Biochemistry, 31, 9183-9189.
[Bee 1989b] Bee, G.; Waller, J.P. Valyl-tRNA synthetase from rabbit liver. II. The enzyme derived from the high-Mr complex displays hydrophobic as well as polyanion-binding properties (1989), J. Biol. Chem., 264, 21138-21143.
[Paradies 1974] Paradies, H.H. Isolation and crystallization of valyl-tRNA synthetase from E. coli MRE 600 (1974), J. Biochem., 76, 655-659.
[Suyama 1978] Suyama, Y.; Hamada, J. The mitochondrial and cytoplasmic valyl tRNA synthetases in Tetrahymena are indistinguishable (1978), Arch. Biochem. Biophys., 191, 437-443.
[Jakubowski 1982] Jakubowski, H. The mechanism of inhibition of valyl-tRNA synthetase by S-adenosylhomocysteine (1982), Biochim. Biophys. Acta, 709, 325-331.
[Kakitani 1986] Kakitani, M.; Tonomura, B.; Hiromi, K. Valyl-tRNA synthetase from Bacillus stearothermophilus. Purification and binding with the substrates L-valine and ATP (1986), Agric. Biol. Chem., 50, 2437-2444.
[Ramesh 2001] Ramesh, V.; RajBhandary, U.L. Importance of the anticodon sequence in the aminoacylation of tRNAs by methionyl-tRNA synthetase and by valyl-tRNA synthetase in an archaebacterium (2001), J. Biol. Chem., 276, 3660-3665.
[Massey 2006] Massey, S.E. Basic faced alpha-helices are widespread in the peptide extensions of the eukaryotic aminoacyl-tRNA synthetases (2006), In Silico Biol., 6, 259-273.
[Chiu 2010] Chiu, W.C.; Chang, C.P.; Wen, W.L.; Wang, S.W.; Wang, C.C. Schizosaccharomyces pombe possesses two paralogous valyl-tRNA synthetase genes of mitochondrial origin (2010), Mol. Biol. Evol., 27, 1415-1424.
[Duarte 2012] Duarte, M.; Videira, A. Defective valyl-tRNA synthetase hampers the mitochondrial respiratory chain in Neurospora crassa (2012), Biochem. J., 448, 297-306.
[Olmedo-Verd 2011] Olmedo-Verd, E.; Santamaria-Gomez, J.; Ochoa de Alda, J.A.; Ribas de Pouplana, L.; Luque, I. Membrane anchoring of aminoacyl-tRNA synthetases by convergent acquisition of a novel protein domain (2011), J. Biol. Chem., 286, 41057-41068.
[Rastogi 2015] Rastogi, S.; Borgo, B.; Pazdernik, N.; Fox, P.; Mardis, E.; Kohara, Y.; Havranek, J.; Schedl, T. Caenorhabditis elegans glp-4 encodes a valyl aminoacyl tRNA synthetase (2015), G3 (Bethesda), 5, 2719-2728 .